Organism: Marinomonas sp. (strain MWYL1)

Member: D-alanine--D-alanine ligase, gene ddl (Mmwyl1_2612), UniProt A6VYJ6, EC 6.3.2.4
  2 D-alanine + ATP = D-alanyl-D-alanine + ADP + phosphate + H(+) [RHEA:11224]
  Cofactors: Mg(2+), Mn(2+)
  Location: Cytoplasm
  Function: Cell wall formation.
  Evidence for the pathway: by sequence model
Member: Phospho-N-acetylmuramoyl-pentapeptide-transferase, gene mraY (Mmwyl1_2617), UniProt A6VYK1, EC 2.7.8.13
  UDP-N-acetyl-alpha-D-muramoyl-L-alanyl-gamma-D-glutamyl-meso-2,6-diaminopimeloyl-D-alanyl-D-alanine + di-trans,octa-cis-undecaprenyl phosphate = di-trans,octa-cis-undecaprenyl diphospho-N-acetyl-alpha-D-muramoyl-L-alanyl-D-glutamyl-meso-2,6-diaminopimeloyl-D-alanyl-D-alanine + UMP [RHEA:28386]
  Cofactors: Mg(2+)
  Location: Cell inner membrane; Multi-pass membrane protein
  Function: Catalyzes the initial step of the lipid cycle reactions in the biosynthesis of the cell wall peptidoglycan: transfers peptidoglycan precursor phospho-MurNAc-pentapeptide from UDP-MurNAc-pentapeptide onto the lipid carrier undecaprenyl phosphate, yielding undecaprenyl-pyrophosphoryl-MurNAc-pentapeptide, known as lipid I.
  Evidence for the pathway: by sequence model
Member: Biosynthetic peptidoglycan transglycosylase, gene mtgA (Mmwyl1_0254), UniProt A6VRW7, EC 2.4.99.28
  [GlcNAc-(1->4)-Mur2Ac(oyl-L-Ala-gamma-D-Glu-L-Lys-D-Ala-D-Ala)](n)-di-trans,octa-cis-undecaprenyl diphosphate + beta-D-GlcNAc-(1->4)-Mur2Ac(oyl-L-Ala-gamma-D-Glu-L-Lys-D-Ala-D-Ala)-di-trans,octa-cis-undecaprenyl diphosphate = [GlcNAc-(1->4)-Mur2Ac(oyl-L-Ala-gamma-D-Glu-L-Lys-D-Ala-D-Ala)](n+1)-di-trans,octa-cis-undecaprenyl diphosphate + di-trans,octa-cis-undecaprenyl diphosphate + H(+) [RHEA:23708]
  Location: Cell inner membrane; Single-pass membrane protein
  Function: Peptidoglycan polymerase that catalyzes glycan chain elongation from lipid-linked precursors.
  Evidence for the pathway: by sequence model
Member: UDP-N-acetylmuramate--L-alanine ligase, gene murC (Mmwyl1_2613), UniProt A6VYJ7, EC 6.3.2.8
  UDP-N-acetyl-alpha-D-muramate + L-alanine + ATP = UDP-N-acetyl-alpha-D-muramoyl-L-alanine + ADP + phosphate + H(+) [RHEA:23372]
  Location: Cytoplasm
  Evidence for the pathway: by sequence model
Member: Glutamate racemase, gene murI (Mmwyl1_2156), UniProt A6VX99, EC 5.1.1.3
  L-glutamate = D-glutamate [RHEA:12813]
  Function: Provides the (R)-glutamate required for cell wall biosynthesis.
  Evidence for the pathway: by sequence model

Pathway: peptidoglycan biosynthesis (cell wall biogenesis) in Marinomonas sp. (strain MWYL1).
